Pathway figure: Late biosynthetic pathway steps and diverted ‘shunt’ pathways
Paper: Total Synthesis, Biosynthesis and Biological Profiles of Clavine Alkaloids. Stephanie R. McCabe, et al. Org Biomol Chem. ;14(25):5894-5913. PMC4917493, F2
